3-(4-Amino-5-cyclopropylpyrimidine-2-yl)-1-(2-fluorobenzyl)-1H-pyrazolo(3,4-b)pyridine
organism not stated, Comparative Toxicogenomics Database, MeSH C423582

Interactions in context:
- 3-(4-Amino-5-cyclopropylpyrimidine-2-yl)-1-(2-fluorobenzyl)-1H-pyrazolo(3,4-b)pyridine promotes the reaction [protoporphyrin IX results in increased activity of [GUCY1A1 protein binds to GUCY1B1 protein]] (PMID 15878710)
- 3-(4-Amino-5-cyclopropylpyrimidine-2-yl)-1-(2-fluorobenzyl)-1H-pyrazolo(3,4-b)pyridine results in increased activity of [GUCY1A1 protein binds to GUCY1B1 protein] (PMID 15878710)
- diethylamine dinitric oxide adduct promotes the reaction [3-(4-Amino-5-cyclopropylpyrimidine-2-yl)-1-(2-fluorobenzyl)-1H-pyrazolo(3,4-b)pyridine results in increased activity of [GUCY1A1 protein binds to GUCY1B1 protein]] (PMID 15878710)
